# Hypolaetin
KEGG compound C10078
Also called: 8-Hydroxyluteolin

Properties:
  Formula: C15H10O7
  Exact mass: 302.0427
  Mol weight: 302.23

Classification:
  Lipids > PK  Polyketides > PK12 Flavonoids > PK1211 Flavones and Flavonols
  Phytochemical compounds > Flavonoids > Flavonoids > Flavones

Cross-references:
  CAS: 27696-41-9
  PubChem: 12264
  ChEBI: 5837
  LIPIDMAPS: LMPK12111397
  KNApSAcK: C00001053
  J-GLOBAL: J53.100F
